Regulon: IscR regulon
Organism: Variovorax paradoxus S110
Source: RegPrecise 3
Regulator type: Transcription factor
Regulation mode: activator (repressor)
Size: 7 genes in 1 operons
Method: comparative genomics reconstruction; positions are relative to the first gene's start codon
Biological process: Iron-sulfur cluster biogenesis
Effector: Iron-sulfur cluster redox state
Regulator family: Rrf2
Regulator locus tag: Vapar_2141
Regulog: IscR - Comamonadaceae

Regulated operons:
- iscR-iscS-iscU-iscA-hscB-hscA-fdx. Sites: ATACTTGAGCGAAATACTCAACAAC at -165 (score 5.9); ATACTCAACAACAACAAAAAAGAAC at -152 (score 5.4). Genes: iscR (Vapar_2141): Iron-sulfur cluster regulator IscR; iscS (Vapar_2142): Cysteine desulfurase (EC 2.8.1.7), IscS subfamily; iscU (Vapar_2143): Iron-sulfur cluster assembly scaffold protein IscU; iscA (Vapar_2144): Iron binding protein IscA for iron-sulfur cluster assembly; hscB (Vapar_2145): Chaperone protein HscB; hscA (Vapar_2146): Chaperone protein HscA; fdx (Vapar_2147): ferredoxin, 2Fe-2S type, ISC system.
